CFAP410 (Homo sapiens): relations recorded in Comparative Toxicogenomics Database
Gene-to-gene relations here were derived automatically, often by joining two papers through a shared chemical. They need not mean that one gene acts on the other.

CFAP410 has its expression controlled by INS [PMID 28628672].
CFAP410 is affected by 3-isobutyl-1-methyl-7H-xanthine [PMID 28628672]; FR900359 [PMID 37730182]; Resveratrol [PMID 23557933]; Zinc deficiency [PMID 18356318]; aristolochic acid A [PMID 33212167]; bisphenol A [PMID 28628672]; butanal [PMID 26079696]; caffeine [PMID 35688186]; dexamethasone [PMID 28628672]; indometacin [PMID 28628672]; pentanal [PMID 26079696]; valproic acid [PMID 29154799].